OptFlux repository model iFap484: FILL
Organism: Faecalibacterium prausnitzii
14 reactions.

1. transaldolase, EC 2.2.1.2
   Glyceraldehyde 3-phosphate_C3H7O6P + Sedoheptulose 7-phosphate_C7H15O10P ⇌ D-Fructose 6-phosphate_C6H13O9P + D-Erythrose 4-phosphate_C4H9O7P  (cytosol)

2. phosphoribosylaminoimidazole carboxylase, EC 6.3.4.18
   ATP_C10H16N5O13P3 + Bicarbonate_CH2O3 + 5-amino-1-(5-phospho-D-ribosyl)imidazole_C8H14N3O7P → ADP_C10H15N5O10P2 + H+ + Phosphate_H3O4P + 5-phosphoribosyl-5-carboxyaminoimidazole_C9H11N3O9P  (cytosol)

3. nucleoside-diphosphate kinase (ATP:dTDP), EC 2.7.4.6
   ATP_C10H16N5O13P3 + dTDP_C10H16N2O11P2 ⇌ ADP_C10H15N5O10P2 + dTTP_C10H17N2O14P3  (cytosol)

4. nucleoside-diphosphate kinase (ATP:UDP), EC 2.7.4.6
   ATP_C10H16N5O13P3 + UDP_C9H14N2O12P2 ⇌ ADP_C10H15N5O10P2 + UTP_C9H15N2O15P3  (cytosol)

5. HCO3 equilibration reaction, EC 4.2.1.1
   H+ + Bicarbonate_CH2O3 ⇌ H2O_H2O + CO2_CO2  (cytosol)

6. phosphoribosylformylglycinamidine synthase, EC 6.3.5.3
   ATP_C10H16N5O13P3 + H2O_H2O + L-Glutamine_C5H10N2O3 + N2-Formyl-N1-(5-phospho-D-ribosyl)glycinamide_C8H15N2O9P → ADP_C10H15N5O10P2 + H+ + Phosphate_H3O4P + L-Glutamate_C5H9NO4 + 2-(Formamido)-N1-(5-phospho-D-ribosyl)acetamidine_C8H16N3O8P  (cytosol)

7. phosphoserine phosphatase (L-serine), EC 3.1.3.3
   H2O_H2O + O-Phospho-L-Serine_C3H8NO6P → Phosphate_H3O4P + L-Serine_C3H7NO3  (cytosol)

8. shikimate dehydrogenase, EC 1.1.1.25
   H+ + NADPH_C21H30N7O17P3 + 3-Dehydroshikimate_C7H8O5 ⇌ NADP+_C21H28N7O17P3 + Shikimate_C7H10O5  (cytosol)

9. NAD transhydrogenase, EC 1.6.1.1, 1.6.1.2, 1.6.1.3
   NAD+_C21H27N7O14P2 + NADPH_C21H30N7O17P3 ⇌ NADH_C21H29N7O14P2 + NADP+_C21H28N7O17P3  (cytosol)

10. acetaldehyde dehydrogenase (acetylating), EC 1.2.1.10
   NAD+_C21H27N7O14P2 + Coenzyme A_C21H36N7O16P3S + Acetaldehyde_C2H4O ⇌ H+ + NADH_C21H29N7O14P2 + Acetyl-CoA_C23H38N7O17P3S  (cytosol)

11. 5,10-methylenetetrahydrofolate reductase (NADH), EC 1.5.1.20
   2 H+ + NADH_C21H29N7O14P2 + 5,10-Methylenetetrahydrofolate_C20H23N7O6 → NAD+_C21H27N7O14P2 + 5-Methyltetrahydrofolate_C20H25N7O6  (cytosol)

12. 2-Oxogluterate dehydrogenase, EC 1.2.7.3
   NAD+_C21H27N7O14P2 + Coenzyme A_C21H36N7O16P3S + 2-Oxoglutarate_C5H6O5 → CO2_CO2 + NADH_C21H29N7O14P2 + Succinyl-CoA_C25H40N7O19P3S  (cytosol)

13. L-lactate dehydrogenase, EC 1.1.1.27
   L-Lactate_C3H5O3 + NAD+_C21H27N7O14P2 ⇌ H+ + Pyruvate_C3H4O3 + NADH_C21H29N7O14P2  (cytosol)

14. O-succinylhomoserine lyase (L-cysteine), EC 2.5.1.48
   L-Cysteine_C3H7NO2S + O-Succinyl-L-homoserine_C8H13NO6 → H+ + Succinate_C4H6O4 + L-Cystathionine_C7H14N2O4S  (cytosol)